Menaquinone biosynthesis in Escherichia coli (strain K12)

Class: Quinol/quinone metabolism

Member: 1,4-dihydroxy-2-naphthoyl-CoA synthase, gene menB (b2262), UniProt P0ABU0, EC 4.1.3.36
  2-succinylbenzoyl-CoA + H(+) = 1,4-dihydroxy-2-naphthoyl-CoA + H2O [RHEA:26562] PMID:20643650, PMID:21830810, PMID:22606952, PMID:23658663
  Cofactors: hydrogencarbonate
  Regulation: Inhibited by sulfite and nitrate.
  Evidence for the pathway: by sequence model
Member: o-succinylbenzoate synthase, gene menC (b2261), UniProt P29208, EC 4.2.1.113
  (1R,6R)-6-hydroxy-2-succinyl-cyclohexa-2,4-diene-1-carboxylate = 2-succinylbenzoate + H2O [RHEA:10196] PMID:10194342, PMID:8335646
  Cofactors: Mg(2+)
  Function: Converts 2-succinyl-6-hydroxy-2,4-cyclohexadiene-1-carboxylate (SHCHC) to 2-succinylbenzoate (OSB) (PubMed:10194342, PubMed:8335646). Does not show detectable N-acylamino acid racemase (NAAAR) activity with N-acetyl-S-methionine as substrate (PubMed:10194342).
  Evidence for the pathway: experimental (PMID:8335646)
Member: 2-succinyl-5-enolpyruvyl-6-hydroxy-3-cyclohexene-1-carboxylate synthase, gene menD (b2264), UniProt P17109, EC 2.2.1.9
  isochorismate + 2-oxoglutarate + H(+) = 5-enolpyruvoyl-6-hydroxy-2-succinyl-cyclohex-3-ene-1-carboxylate + CO2 [RHEA:25593] PMID:17760421
  Cofactors: Mg(2+), Mn(2+), thiamine diphosphate
  Evidence for the pathway: by sequence model
Member: 2-succinylbenzoate--CoA ligase, gene menE (b2260), UniProt P37353, EC 6.2.1.26
  2-succinylbenzoate + ATP + CoA = 2-succinylbenzoyl-CoA + AMP + diphosphate [RHEA:17009] PMID:22109989, PMID:26394156
  Regulation: Inhibited by OSB-AMS (o-succinylbenzoate-adenosine monophosphate sulfamate) and its negatively charged keto acid derivatives, but the neutral derivatives showed lower inhibitory potential (PubMed:22109989, PubMed:26394156, PubMed:30912442). These inhibitors also exhibit potential antibacterial activity against E.coli, B.subtilis, M.tuberculosis, and S.aureus (PubMed:22109989, PubMed:26394156).
  Function: Converts 2-succinylbenzoate (OSB) to 2-succinylbenzoyl-CoA (OSB-CoA) (PubMed:22109989, PubMed:26394156, PubMed:30912442, PubMed:8626063). The reaction proceeds in two steps; in the first adenylation step, OSB reacts with Mg(2+)-ATP to form the tightly bound adenylate intermediate, OSB-AMP, which after the release of diphosphate reacts with coA in the second thioesterification step to form OSB-CoA and AMP (Probable).
  Evidence for the pathway: by sequence model
Member: Isochorismate synthase MenF, gene menF (b2265), UniProt P38051, EC 5.4.4.2
  chorismate = isochorismate [RHEA:18985] PMID:17240978, PMID:8764478, PMID:9150206, PMID:9795253
  Cofactors: Mg(2+)
  Function: Catalyzes the conversion of chorismate to isochorismate. Can also catalyze the reverse reaction, but with a lower efficiency.
  Evidence for the pathway: experimental (PMID:9795253)
Member: 2-succinyl-6-hydroxy-2,4-cyclohexadiene-1-carboxylate synthase, gene menH (b2263), UniProt P37355, EC 4.2.99.20
  5-enolpyruvoyl-6-hydroxy-2-succinyl-cyclohex-3-ene-1-carboxylate = (1R,6R)-6-hydroxy-2-succinyl-cyclohexa-2,4-diene-1-carboxylate + pyruvate [RHEA:25597] PMID:18284213
  Evidence for the pathway: by sequence model
Member: 1,4-dihydroxy-2-naphthoyl-CoA hydrolase, gene menI (b1686), UniProt P77781, EC 3.1.2.28
  1,4-dihydroxy-2-naphthoyl-CoA + H2O = 1,4-dihydroxy-2-naphthoate + CoA + H(+) [RHEA:26309] PMID:23564174, PMID:24992697
  Function: Catalyzes the hydrolysis of 1,4-dihydroxy-2-naphthoyl-CoA (DHNA-CoA) to 1,4-dihydroxy-2-naphthoate (DHNA). Also shows significant activity toward a wide range of acyl-CoA thioesters, and minimal activity toward benzoyl-holoEntB.
  Evidence for the pathway: experimental (PMID:23564174, PMID:24992697)

Sub-pathway: menaquinol from 1,4-dihydroxy-2-naphthoate
Step 1 of 2: 1,4-dihydroxy-2-naphthoate octaprenyltransferase, gene menA (b3930), UniProt P32166, EC 2.5.1.74
  an all-trans-polyprenyl diphosphate + 1,4-dihydroxy-2-naphthoate + H(+) = a 2-demethylmenaquinol + CO2 + diphosphate [RHEA:26478] PMID:9573170
  Location: Cell inner membrane; Multi-pass membrane protein
  Function: Conversion of 1,4-dihydroxy-2-naphthoate (DHNA) to demethylmenaquinone (DMK). Attaches octaprenylpyrophosphate, a membrane-bound 40-carbon side chain to DHNA. The conversion of DHNA to DMK proceeds in three stages: the removal of the carboxyl group of DHNA as CO(2), the attachment of the isoprenoid side chain, and a quinol-to-quinone oxidation, which is thought to be spontaneous.
  Evidence for the pathway: experimental (PMID:9573170)
Step 2 of 2: Ubiquinone/menaquinone biosynthesis C-methyltransferase UbiE, gene ubiE (b3833), UniProt P0A887, EC 2.1.1.163, 2.1.1.201
  a 2-demethylmenaquinol + S-adenosyl-L-methionine = a menaquinol + S-adenosyl-L-homocysteine + H(+) [RHEA:42640] PMID:9045837
  a 2-methoxy-6-(all-trans-polyprenyl)benzene-1,4-diol + S-adenosyl-L-methionine = a 5-methoxy-2-methyl-3-(all-trans-polyprenyl)benzene-1,4-diol + S-adenosyl-L-homocysteine + H(+) [RHEA:28286] PMID:9045837
  Location: Cytoplasm
  Function: Methyltransferase required for the conversion of demethylmenaquinol (DMKH2) to menaquinol (MKH2) and the conversion of 2-polyprenyl-6-methoxy-1,4-benzoquinol (DDMQH2) to 2-polyprenyl-3-methyl-6-methoxy-1,4-benzoquinol (DMQH2) (PubMed:9045837). In vitro, can use demethylphylloquinol, an intermediate in the biosynthesis of phylloquinone (vitamin K1) in plants and cyanobacteria (PubMed:26023160).
  Evidence for the pathway: experimental (PMID:9045837)
